Aminosalicylic Acids
Homo sapiens, Comparative Toxicogenomics Database, MeSH D000636

Interactions in context:
- Aminosalicylic Acids inhibits the reaction [TNF protein results in increased expression of ITGAM protein] (PMID 8094364)
- Aminosalicylic Acids inhibits the reaction [TNF protein results in increased expression of ITGB2 protein] (PMID 8094364)
